YTH domain-containing family protein 3 (gene YTHDF3, UniProt Q7Z739, HMDBP13975); also called DF3

Organism: Homo sapiens
Specific function: Specifically recognizes and binds N6-methyladenosine (m6A)-containing RNAs, and regulates their stability (PubMed:28106072, PubMed:28106076, PubMed:28281539, PubMed:32492408). M6A is a modification present at internal sites of mRNAs and some non-coding RNAs and plays a role in mRNA stability and processing (PubMed:22575960, PubMed:24284625, PubMed:28106072, PubMed:28281539, PubMed:32492408). Acts as a regulator of mRNA stability by promoting degradation of m6A-containing mRNAs via interaction with the CCR4-NOT complex or PAN3 (PubMed:32492408). The YTHDF paralogs (YTHDF1, YTHDF2 and YTHDF3) share m6A-containing mRNAs targets and act redundantly to mediate mRNA degradation and cellular differentiation (PubMed:28106072, PubMed:28106076, PubMed:32492408). Acts as a negative regulator of type I interferon response by down-regulating interferon-stimulated genes (ISGs) expression: acts by binding to FOXO3 mRNAs (By similarity). Binds to FOXO3 mRNAs independently of METTL3-mediated m6A modification (By similarity). Can also act as a regulator of mRNA stability in cooperation with YTHDF2 by binding to m6A-containing mRNA and promoting their degradation (PubMed:28106072). Recognizes and binds m6A-containing circular RNAs (circRNAs); circRNAs are generated through back-splicing of pre-mRNAs, a non-canonical splicing process promoted by dsRNA structures across circularizing exons (PubMed:28281539). Promotes formation of phase-separated membraneless compartments, such as P-bodies or stress granules, by undergoing liquid-liquid phase separation upon binding to mRNAs containing multiple m6A-modified residues: polymethylated mRNAs act as a multivalent scaffold for the binding of YTHDF proteins, juxtaposing their disordered regions and thereby leading to phase separation (PubMed:31388144, PubMed:31292544, PubMed:32451507). The resulting mRNA-YTHDF complexes then partition into different endogenous phase-separated membraneless compartments, such as P-bodies, stress granules or neuronal RNA granules (PubMed:31292544). May also recognize and bind N1-methyladenosine (m1A)-containing mRNAs: inhibits trophoblast invasion by binding to m1A-methylated transcripts of IGF1R, promoting their degradation (PubMed:32194978).Has some antiviral activity against HIV-1 virus: incorporated into HIV-1 particles in a nucleocapsid-dependent manner and reduces viral infectivity in the next cycle of infection (PubMed:32053707). May interfere with this early step of the viral life cycle by binding to N6-methyladenosine (m6A) modified sites on the HIV-1 RNA genome (PubMed:32053707).
Domains: YTH (PF04146)

Gene Ontology
Biological process: regulation of mRNA stability; positive regulation of translation; mRNA destabilization; stress granule assembly; positive regulation of translational initiation; organelle assembly; viral reproduction; negative regulation of type I interferon-mediated signaling pathway; regulation of trophoblast cell migration
Cellular component: cytoplasm; cytoplasmic stress granule; cytoplasmic mRNA processing body; cytosol
Molecular function: ribosome binding; mRNA binding; RNA binding; N6-methyladenosine-containing RNA binding

References
PMID 14702039, PMID 15489334, PMID 18669648, PMID 19413330, PMID 17974005, PMID 20068231, PMID 22814378, PMID 23186163, PMID 21269460, PMID 26458103, PMID 22575960, PMID 24284625, PMID 28106072, PMID 28106076, PMID 28281539, PMID 31292544, PMID 32492408, PMID 32194978, PMID 32451507, PMID 32053707, PMID 33073985